CD274: innate immunity interactions
Curated in InnateDB. Organism: Homo sapiens.

CD274 interacts with PDCD1 (physical association). surface plasmon resonance, PMID 12893276; surface plasmon resonance, PMID 11015443; solid phase assay, PMID 18841514; x-ray crystallography, PMID 21422170
CD274 interacts with Pdcd1 (physical association). surface plasmon resonance, PMID 11015443